Relations of Homo sapiens TSIX in Comparative Toxicogenomics Database, through Pathway Commons

TSIX is affected by 17beta-estradiol [PMID 22574217]; N,N-diethyl-m-toluamide [PMID 28991164]; benzo[a]pyrene [PMID 27901495, 30157460]; butanal [PMID 26079696]; fipronil [PMID 28991164]; sodium arsenite [PMID 29301061].